MNXR135393: Thiosulfate:dithioerythritol sulfurtransferase

Reaction: thiosulfate (MNXM1094289) + cytochrome c3 (MNXM17000) = hydrogen sulfide (MNXM1366460) + sulfite (MNXM726339) + ferrocytochrome c3 (MNXM8608)
Not balanced or not checked.
Compounds:
- thiosulfate (MNXM1094289; chebi:33542), HO3S2, charge -1, SMILES [H]SS(=O)(=O)[O-]
- cytochrome c3 (MNXM17000; chebi:4069)
- hydrogen sulfide (MNXM1366460; chebi:29919), HS, charge -1, SMILES [H][S-]
- sulfite (MNXM726339; chebi:17359), O3S, charge -2, SMILES O=S([O-])[O-]
- ferrocytochrome c3 (MNXM8608; chebi:17714)
EC numbers: 2.8.1.5 (thiosulfate--dithiol sulfurtransferase)

The same reaction in each source database:
- ModelSEED rxn06846 (Thiosulfate:dithioerythritol sulfurtransferase): H2S2O3 + Cytochrome c3 = Sulfite + H2S + Ferrocytochrome c3
